MNXR166911: reaction in the MetaNetX namespace

Reaction: a 1,2-diacyl-sn-glycerol (MNXM1108364) + Ins-1-P-Cer(d18:0/2-OH-26:0) (MNXM57475) = a 1,2-diacyl-sn-glycero-3-phospho-(1D-myo-inositol) (MNXM1364165) + N-(2-hydroxyhexacosanoyl)-sphinganine (MNXM63156)
Mass and charge balanced.
Compounds:
- a 1,2-diacyl-sn-glycerol (MNXM1108364; chebi:17815), C5H6O5*2, charge 0, SMILES [*]C(=O)OC[C@H](CO)OC([*])=O
- Ins-1-P-Cer(d18:0/2-OH-26:0) (MNXM57475; chebi:65094), C50H99NO12P, charge -1, SMILES CCCCCCCCCCCCCCCCCCCCCCCC[C@H](O)C(=O)N[C@@H](COP(=O)([O-])O[C@@H]1[C@H](O)[C@H](O)[C@@H](O)[C@H](O)[C@H]1O)[C@H](O)CCCCCCCCCCCCCCC
- a 1,2-diacyl-sn-glycero-3-phospho-(1D-myo-inositol) (MNXM1364165; chebi:57880), C11H16O13P*2, charge -1, SMILES [*]C(=O)OC[C@H](COP(=O)([O-])O[C@@H]1[C@H](O)[C@H](O)[C@@H](O)[C@H](O)[C@H]1O)OC([*])=O
- N-(2-hydroxyhexacosanoyl)-sphinganine (MNXM63156; chebi:52372), C44H89NO4, charge 0, SMILES CCCCCCCCCCCCCCCCCCCCCCCCC(O)C(=O)N[C@@H](CO)[C@H](O)CCCCCCCCCCCCCCC

The same reaction in each source database:
- Rhea 33727: N-(2-hydroxyhexacosanoyl)-sphinganine + a 1,2-diacyl-sn-glycero-3-phospho-(1D-myo-inositol) = Ins-1-P-Cer(d18:0/2-OH-26:0) + a 1,2-diacyl-sn-glycerol
